baicalein metabolism (MetaCyc pathway; reactions matched in BKMS-react)

- baicalein 7-O-glucuronosyltransferase (EC 2.4.1.253): UDP-D-glucuronate + baicalein = UDP + baicalin
   note: natural substrates
   ids: MetaCyc RXN-11755; SABIO-RK 14553; BRENDA BR49310
-  (EC 2.4.1); isoflavone 7-O-glucosyltransferase (EC 2.4.1.170) [Homo sapiens UGT3A1, UGT3A2; Mus musculus Ugt3a1, Ugt3a2]: UDP-glucose + baicalein = UDP + baicalein 7-O-beta-D-glucoside
   note: natural substrates
   ids: MetaCyc RXN-14238; BRENDA BS380377
-  (EC 1.14.13): chrysin + NADPH + dioxygen + H+ = baicalein + NADP+ + H2O
   note: natural substrates
   ids: MetaCyc RXN-14237
- baicalin-beta-D-glucuronidase (EC 3.2.1.167); glycyrrhizin glucuronohydrolase (glycyrrhetinic acid 3-O-beta-D-glucuronide-forming) (EC 3.2.1.B44): baicalin + H2O = baicalein + D-glucuronate
   note: natural substrates
   ids: MetaCyc RXN-11760; BRENDA BR49329
Gene names in square brackets are Swiss-Prot proteins with that EC number.